One subsystem of iSynCJ816, a genome-scale metabolic model of Synechocystis sp. PCC 6803: 1 reaction and 1 gene.
The model file names no subsystems; reactions are grouped by the subsystem or pathway that their identifiers have in BiGG, VMH, KEGG or MetaCyc, so a group may be only a fragment of its pathway.

1. Pyridoxal oxidase, EC 1.4.3.5
   2 Hydrogen peroxide + Pyridoxamine → 2 H2O + Ammonium + 0.5 O2 + Pyridoxal  (cytosol)
   Genes: pdxH [SGL_RS10830]

Subsystem: Pyridoxine Metabolism